Fantagen-rubine
Danio rerio, Comparative Toxicogenomics Database, MeSH C051919

Fantagen-rubine affects the activity of protein:
- ache (PMID 30006001)

Fantagen-rubine results in increased activity of protein:
- cat (PMID 30006001)
